Type: protein
Organism: Homo sapiens

Targets:
- [this protein] is a component of GBAF (complex). PMID 30397315
- [this protein] is a component of [this protein]/MLLT10 (complex). PMID 11423977

Regulator: SS18
Identifier: Q15532
Protein name: Protein SSXT